MNXR156767: Exchange of GlnAsnGln

Reaction: Glutaminyl-Asparaginyl-Glutamine (MNXM744705) [side 1] = Glutaminyl-Asparaginyl-Glutamine (MNXM744705) [side 2]
Mass and charge balanced. Transport between compartments.
Compounds:
- Glutaminyl-Asparaginyl-Glutamine (MNXM744705; biggM:glnasngln), C14H24N6O7, charge 0, SMILES NC(=O)CC[C@@H](N)C(=O)N[C@@H](CC(N)=O)C(=O)N[C@H](CCC(N)=O)C(=O)O

The same reaction in each source database:
- BiGG EX_glnasngln_e (Exchange of GlnAsnGln): Glutaminyl-Asparaginyl-Glutamine [model boundary] = Glutaminyl-Asparaginyl-Glutamine [extracellular]
